Signaling pathway map
Genistein Stimulates Jejunum Chloride Secretion via an Akt-Mediated Pathway in Intact Female Mice. Lana Leung, et al. Cell Physiol Biochem. 2015;35(4):1317-1325. PMC4386721, F3

Signaling pathway map. A proposed schematic map of the signaling pathways through which either genistein or estradiol may mediate their effects.

Possible Homo sapiens genes, matched automatically to the figure's text: GSK3B, PTEN, PDK1
